NAD(+) biosynthesis in Legionella pneumophila (strain Corby)

Class: Cofactor biosynthesis

Sub-pathway: deamido-NAD(+) from nicotinate D-ribonucleotide
Step 1 of 1: Probable nicotinate-nucleotide adenylyltransferase, gene nadD (LPC_0761), UniProt A5IBI8, EC 2.7.7.18
  nicotinate beta-D-ribonucleotide + ATP + H(+) = deamido-NAD(+) + diphosphate [RHEA:22860]
  Evidence for the pathway: by sequence model

Sub-pathway: quinolinate from L-kynurenine
Step 1 of 3: Kynurenine 3-monooxygenase, gene kmo (LPC_2401), UniProt A5IG23, EC 1.14.13.9
  L-kynurenine + NADPH + O2 + H(+) = 3-hydroxy-L-kynurenine + NADP(+) + H2O [RHEA:20545]
  Cofactors: FAD
  Function: Catalyzes the hydroxylation of L-kynurenine (L-Kyn) to form 3-hydroxy-L-kynurenine (L-3OHKyn). Required for synthesis of quinolinic acid.
  Evidence for the pathway: by sequence model
